Relations of Homo sapiens CACNG4 in Comparative Toxicogenomics Database, through Pathway Commons
Pathway Commons computed the links between genes from records about chemicals. Many just mean that two genes share a chemical or a treatment in the cited papers.

CACNG4 has its state changed by CXCL8 [PMID 25435355, 28238931]; HSPA1A [PMID 25435355, 31730894].
CACNG4 is affected by 17beta-estradiol [PMID 19619570, 21185374]; 2,3,7,8-tetrachlorodibenzodioxine [PMID 19619570, 21496263]; Aflatoxin B2 alpha [PMID 30157460]; N(alpha)-methyl-L-tryptophan [PMID 31054353]; S-(1,2-dichlorovinyl)-L-cysteine [PMID 35811015]; Vanadium [PMID 19000753]; aflatoxin B1 [PMID 30157460]; arsenite(3-) [PMID 23974009]; benzo[a]pyrene [PMID 25435355]; bis(2-ethylhexyl) phthalate [PMID 31163220]; bisphenol A [PMID 31601247]; butanal [PMID 26079696]; calcitriol [PMID 21592394, 26485663]; diazinon [PMID 22964155]; ethylparaben [PMID 37690743]; formaldehyde [PMID 28937961]; lipopolysaccharide [PMID 35811015]; potassium chromate [PMID 22714537]; propanal [PMID 26079696]; sarin [PMID 19522546]; sodium arsenite [PMID 22714537, 35314868]; sunitinib [PMID 31533062]; testosterone [PMID 21592394]; thapsigargin [PMID 22378314]; triclosan [PMID 30510588].
CACNG4 is affected by tunicamycin [PMID 22378314]; valproic acid [PMID 29154799]; vorinostat [PMID 27188386].